MNXR132324: carboxypeptidase C

Reaction: D-Ala-Leu-enkephalinamide + H2O = NH4(+) + D-leucine
Not balanced or not checked.
EC numbers: 3.4.16.5 (carboxypeptidase C)

The same reaction in each source database:
- SABIO-RK 13776: H2O + D-Ala-Leu-enkephalinamide = NH3 + D-Ala-Leu-enkephalin
